Reaction: 3-fluorobenzyl alcohol + NADP(+) = H(+) + 3-fluoro-benzaldehyde + NADPH
Mass and charge balanced.
Compounds:
- 3-fluorobenzyl alcohol (MNXM163843; chebi:156103), C7H7FO, charge 0, SMILES OCC1=CC(F)=CC=C1
- NADP(+) (MNXM5; chebi:58349), C21H25N7O17P3, charge -3, SMILES NC(=O)C1=CC=C[N+]([C@@H]2O[C@H](COP(=O)([O-])OP(=O)([O-])OC[C@H]3O[C@@H](N4C=NC5=C4N=CN=C5N)[C@H](OP(=O)([O-])[O-])[C@@H]3O)[C@@H](O)[C@H]2O)=C1
- H(+) (MNXM1; mnx:PROTON), H, charge 1, SMILES [H+]
- 3-fluoro-benzaldehyde (MNXM36451; chebi:156102), C7H5FO, charge 0, SMILES O=CC1=CC(F)=CC=C1
- NADPH (MNXM738702; chebi:57783), C21H26N7O17P3, charge -4, SMILES NC(=O)C1=CN([C@@H]2O[C@H](COP(=O)([O-])OP(=O)([O-])OC[C@H]3O[C@@H](N4C=NC5=C4N=CN=C5N)[C@H](OP(=O)([O-])[O-])[C@@H]3O)[C@@H](O)[C@H]2O)C=CC1

The same reaction in each source database:
- SABIO-RK: H+ + NADPH + m-Fluorobenzaldehyde = NADP+ + m-Fluorobenzyl alcohol
- SABIO-RK: H+ + NADPH + 3-Fluorobenzaldehyde = NADP+ + 3-Fluorobenzyl alcohol

Names: aldose reductase
EC numbers: 1.1.1; 1.1.1.21 (aldose reductase)
Source identifiers: SABIO-RK 10782, SABIO-RK 14990
MetaNetX MNXR130038
